MNXR136222: isoheptadecanoyl-CDPdiacylglycerol-serine O-phosphatidyltransferase

Reaction: CMP (MNXM1103302) + Diisoheptadecanoylphosphatidylserine (MNXM11393) = L-serine (MNXM737787) + CDP-1,2-diisoheptadecanoylglycerol (MNXM8379)
Not balanced or not checked.
EC numbers: 2.7.8.8 (CDP-diacylglycerol--serine O-phosphatidyltransferase)

The same reaction in each source database:
- ModelSEED rxn10226 (isoheptadecanoyl-CDPdiacylglycerol-serine O-phosphatidyltransferase): L-Serine + CDP-1,2-diisoheptadecanoylglycerol = CMP + 2 H+ + Diisoheptadecanoylphosphatidylserine
